EC 1.5.1.20: methylenetetrahydrofolate reductase [NAD(P)H] (BRENDA) (part 5 of 6)

Michael, S.; Qamar, R.; Akhtar, F.; Khan, W.A.; Ahmed, A. C677T polymorphism in the methylenetetrahydrofolate reductase gene is associated with primary closed angle glaucoma (2008), Mol. Vis., 14, 661-665.
Organisms: Homo sapiens
Substrates and products: 5,10-methylenetetrahydrofolate + reduced acceptor -> 5-methyltetrahydrofolate + oxidized acceptor
Source tissue: blood
Variants: the MTHFR C677T polymorphism is associated with primary closed-angle glaucoma but not primary open-angle glaucoma in patients of Pakistani origin
Names used: methylenetetrahydrofolate reductase; MTHFR

Kim, D.H. The interactive effect of methyl-group diet and polymorphism of methylenetetrahydrofolate reductase on the risk of colorectal cancer (2007), Mutat. Res., 622, 14-18.
Organisms: Homo sapiens
Substrates and products: 5,10-methylenetetrahydrofolate + reduced acceptor -> 5-methyltetrahydrofolate + oxidized acceptor
Variants: individuals with a homozygous variant of the MTHFR C677T polymorphism have a reduced risk of colorectal cancer
Names used: methylenetetrahydrofolate reductase; MTHFR

Linnebank, M.; Semmler, A.; Moskau, S.; Smulders, Y.; Blom, H.; Simon, M. The methylenetetrahydrofolate reductase (MTHFR) variant c.677C>T (A222V) influences overall survival of patients with glioblastoma multiforme (2008), Neuro-oncology, 10, 548-552.
Organisms: Homo sapiens
Substrates and products: 5,10-methylenetetrahydrofolate + reduced acceptor -> 5-methyltetrahydrofolate + oxidized acceptor
Source tissue: leukocyte
Variants: A222V (the mutation is a risk factor for survival in glioblastoma multiforme)
Names used: 5,10-methylenetetrahydrofolate reductase; MTHFR

Dutta, S.; Das Bhowmik, A.; Sinha, S.; Chattopadhyay, A.; Mukhopadhyay, K. Screening for methylenetetrahydrofolate reductase C677T and A1298C polymorphisms in Indian patients with idiopathic mental retardation (2008), Nutr. Neurosci., 11, 18-24.
Organisms: Homo sapiens
Substrates and products: 5,10-methylenetetrahydrofolate + reduced acceptor -> 5-methyltetrahydrofolate + oxidized acceptor
Source tissue: blood
Variants: the C667T and A1298C MTHFR gene polymorphisms are not contributing to the aetiology of idiopathic mental retardation in an Indian population
Names used: methylenetetrahydrofolate reductase; MTHFR

Stonek, F.; Hafner, E.; Philipp, K.; Hefler, L.A.; Bentz, E.K.; Tempfer, C.B. Methylenetetrahydrofolate reductase C677T polymorphism and pregnancy complications (2007), Obstet. Gynecol., 110, 363-368.
Organisms: Homo sapiens
Substrates and products: 5,10-methylenetetrahydrofolate + reduced acceptor -> 5-methyltetrahydrofolate + oxidized acceptor
Source tissue: blood
Variants: MTHFR gene polymorphism C677T is a genetic marker for identifying women at increased risk of small for gestational age infants
Names used: methylenetetrahydrofolate reductase; MTHFR

Zetterberg, M.; Tasa, G.; Palmer, M.S.; Juronen, E.; Toover, E.; Blennow, K.; Zetterberg, H. Methylenetetrahydrofolate reductase genetic polymorphisms in patients with primary open-angle glaucoma (2007), Ophthalmic Genet., 28, 47-50.
Organisms: Homo sapiens
Substrates and products: 5,10-methylenetetrahydrofolate + reduced acceptor -> 5-methyltetrahydrofolate + oxidized acceptor
Source tissue: blood
Variants: MTHFR gene polymorphisms C677T and A1298C do not play a role for the pathogenesis of primary open-angle glaucoma
Names used: methylenetetrahydrofolate reductase; MTHFR

Alcasabas, P.; Ravindranath, Y.; Goyette, G.; Haller, A.; Del Rosario, L.; Lesaca-Medina, M.Y.; Darga, L.; Ostrea, E.M.; Taub, J.W.; Everson, R.B. 5,10-Methylenetetrahydrofolate reductase (MTHFR) polymorphisms and the risk of acute lymphoblastic leukemia (ALL) in Filipino children (2008), Pediatr. Blood Cancer, 51, 178-182.
Organisms: Homo sapiens
Substrates and products: 5,10-methylenetetrahydrofolate + reduced acceptor -> 5-methyltetrahydrofolate + oxidized acceptor
Source tissue: bone marrow
Variants: MTHFR gene polymorphism A1298C is associated with an increased risk for acute lymphoblastic leukemia in Filipino children
Names used: 5,10-methylenetetrahydrofolate reductase; MTHFR

Koo, H.S.; Lee, H.S.; Hong, Y.M. Methylenetetrahydrofolate reductase TT genotype as a predictor of cardiovascular risk in hypertensive adolescents (2008), Pediatr. Cardiol., 29, 136-141.
Organisms: Homo sapiens
Substrates and products: 5,10-methylenetetrahydrofolate + reduced acceptor -> 5-methyltetrahydrofolate + oxidized acceptor
Source tissue: blood
Variants: MTHFR gene polymorphism C677T has significantly greater carotid intima-media thickness, higher homocysteine levels, and lower folic acid levels
Names used: 5,10-methylenetetrahydrofolate reductase; MTHFR

Bueyuekcelik, M.; Karakoek, M.; Baspinar, O.; Balat, A. Arterial thrombosis associated with factor V Leiden and methylenetetrahydrofolate reductase C677T mutation in childhood membranous glomerulonephritis (2008), Pediatr. Nephrol., 23, 491-494.
Organisms: Homo sapiens
Substrates and products: 5,10-methylenetetrahydrofolate + reduced acceptor -> 5-methyltetrahydrofolate + oxidized acceptor
Source tissue: blood
Variants: MTHFR gene polymorphism C677T is associated with idiopathic membranous glomerulonephritis
Names used: methylenetetrahydrofolate reductase; MTHFR

Celtikci, B.; Leclerc, D.; Lawrance, A.K.; Deng, L.; Friedman, H.C.; Krupenko, N.I.; Krupenko, S.A.; Melnyk, S.; James, S.J.; Peterson, A.C.; Rozen, R. Altered expression of methylenetetrahydrofolate reductase modifies response to methotrexate in mice (2008), Pharmacogenet. Genomics, 18, 577-589.
Organisms: Mus musculus
Substrates and products: 5,10-methylenetetrahydrofolate + reduced acceptor => 5-methyltetrahydrofolate + oxidized acceptor
Source tissue: blood
Cloning: expressed in Mus musculus
Application: medicine (MTHFR deficiency in mice is accompanied with hyperhomocysteinemia and decreased hematocrit, hemoglobin, and red blood cell numbers, increased nephrotoxicity und hepatotoxicity compared to wild type animals)
Names used: methylenetetrahydrofolate reductase; MTHFR

Etienne-Grimaldi, M.C.; Francoual, M.; Formento, J.L.; Milano, G. Methylenetetrahydrofolate reductase (MTHFR) variants and fluorouracil-based treatments in colorectal cancer (2007), Pharmacogenomics, 8, 1561-1566.
Organisms: Homo sapiens
Substrates and products: 5,10-methylenetetrahydrofolate + reduced acceptor => 5-methyltetrahydrofolate + oxidized acceptor
Variants: the MTHFR gene polymorphisms C677T and A1298C are associated with altered enzyme activity
Application: medicine (the consequences of a deficient MTHFR genotype are probably dependent on the folate intake status, there is no clear conclusion regarding the influence of MTHFR polymorphisms on 5-fluorouracil-based treatment in colorectal cancer)
Names used: methylenetetrahydrofolate reductase; MTHFR

Wintner, S.; Hafner, E.; Stonek, F.; Stuempflen, I.; Metzenbauer, M.; Philipp, K. Association of congenital cardiac defects and the C677T methylenetetrahydrofolate reductase polymorphism (2007), Prenat. Diagn., 27, 704-708.
Organisms: Homo sapiens
Substrates and products: 5,10-methylenetetrahydrofolate + reduced acceptor => 5-methyltetrahydrofolate + oxidized acceptor
Source tissue: buccal mucosa
Variants: the MTHFR gene polymorphism C677T is not associated with congenital heart disease and may be linked to the development of aortic arch anomalies
Names used: methylenetetrahydrofolate reductase; MTHFR

Ozbek, Z.; Kucukali, C.I.; Ozkok, E.; Orhan, N.; Aydin, M.; Kilic, G.; Sazci, A.; Kara, I. Effect of the methylenetetrahydrofolate reductase gene polymorphisms on homocysteine, folate and vitamin B12 in patients with bipolar disorder and relatives (2008), Prog. Neuropsychopharmacol. Biol. Psychiatry, 32, 1331-1337.
Organisms: Homo sapiens
Substrates and products: 5,10-methylenetetrahydrofolate + reduced acceptor => 5-methyltetrahydrofolate + oxidized acceptor
Source tissue: blood
Variants: A222V (the muattion leads to elevated total homocysteine concentration and reduced folate and vitamin B12 levels, but is not associated with the development of bipolar disorders); E429D (the muattion leads to elevated total homocysteine concentration and reduced folate and vitamin B12 levels, but is not associated with the development of bipolar disorders)
Names used: methylenetetrahydrofolate reductase; MTHFR

Vurucu, S.; Demirkaya, E.; Kul, M.; Unay, B.; Gul, D.; Akin, R.; Gokcay, E. Evaluation of the relationship between C677T variants of methylenetetrahydrofolate reductase gene and hyperhomocysteinemia in children receiving antiepileptic drug therapy (2008), Prog. Neuropsychopharmacol. Biol. Psychiatry, 32, 844-848.
Organisms: Homo sapiens
Substrates and products: 5,10-methylenetetrahydrofolate + reduced acceptor => 5-methyltetrahydrofolate + oxidized acceptor
Source tissue: blood
Variants: the MTHFR gene polymorphism C677T has no contribution in hyperhomocysteinemia in epileptic patients receiving carbamazepine or valproic acid
Names used: methylenetetrahydrofolate reductase; MTHFR

Guerzoni, A.R.; Pavarino-Bertelli, E.C.; Godoy, M.F.; Graca, C.R.; Biselli, P.M.; Souza, D.R.; Bertollo, E.M. Methylenetetrahydrofolate reductase gene polymorphism and its association with coronary artery disease (2007), Sao Paulo Med. J., 125, 4-8.
Organisms: Homo sapiens
Substrates and products: 5,10-methylenetetrahydrofolate + reduced acceptor -> 5-methyltetrahydrofolate + oxidized acceptor
Source tissue: blood
Variants: the homozygous C677T MTHFR gene polymorphism is associated with coronary artery obstruction
Names used: methylenetetrahydrofolate reductase; MTHFR

Roffman, J.L.; Weiss, A.P.; Deckersbach, T.; Freudenreich, O.; Henderson, D.C.; Purcell, S.; Wong, D.H.; Halsted, C.H.; Goff, D.C. Effects of the methylenetetrahydrofolate reductase (MTHFR) C677T polymorphism on executive function in schizophrenia (2007), Schizophr. Res., 92, 181-188.
Organisms: Homo sapiens
Substrates and products: 5,10-methylenetetrahydrofolate + reduced acceptor -> 5-methyltetrahydrofolate + oxidized acceptor
Source tissue: blood
Variants: the C677T MTHFR gene polymorphism contributes to certain executive function deficits in schizophrenia
Names used: methylenetetrahydrofolate reductase; MTHFR

Berge, E.; Haug, K.B.; Sandset, E.C.; Haugbro, K.K.; Turkovic, M.; Sandset, P.M. The factor V Leiden, prothrombin gene 20210GA, methylenetetrahydrofolate reductase 677CT and platelet glycoprotein IIIa 1565TC mutations in patients with acute ischemic stroke and atrial fibrillation (2007), Stroke, 38, 1069-1071.
Organisms: Homo sapiens
Variants: the C677T MTHFR gene polymorphism is no important risk factor for thromboembolic stroke associated with atrial fibrillation
Names used: methylenetetrahydrofolate reductase; MTHFR

Garcia-Pinilla, J.M.; Espinosa-Caliani, S.; Jimenez-Navarro, M.; Gomez-Doblas, J.J.; Cabrera-Bueno, F.; Reyes-Engel, A.; de Teresa-Galvan, E. Influence of 677 C->T polymorphism of methylenetetrahydrofolate reductase on medium-term prognosis after acute coronary syndromes (2007), Tex. Heart Inst. J., 34, 142-147.
Organisms: Homo sapiens
Substrates and products: 5,10-methylenetetrahydrofolate + reduced acceptor -> 5-methyltetrahydrofolate + oxidized acceptor
Source tissue: blood
Variants: the C677T MTHFR gene polymorphism results in lower activity of the enzyme and in a subsequent increase in homocysteine levels, is not an independnet predictor on medium-term prognosis after acute coronary syndromes
Names used: methylenetetrahydrofolate reductase; MTHFR

Altomare, I.; Adler, A.; Aledort, L.M. The 5, 10 methylenetetrahydrofolate reductase C677T mutation and risk of fetal loss: a case series and review of the literature (2007), Thromb. J., 5, 17.
Organisms: Homo sapiens
Source tissue: blood
Variants: there is a correlation between MTHFR C677T gene mutations and recurrent fetal loss
Names used: methylenetetrahydrofolate reductase; MTHFR

Freitas, A.I.; Mendonca, I.; Guerra, G.; Brion, M.; Reis, R.P.; Carracedo, A.; Brehm, A. Methylenetetrahydrofolate reductase gene, homocysteine and coronary artery disease: The A1298C polymorphism does matter. Inferences from a case study (Madeira, Portugal) (2008), Thromb. Res., 122, 648-656.
Organisms: Homo sapiens
Substrates and products: 5,10-methylenetetrahydrofolate + reduced acceptor -> 5-methyltetrahydrofolate + oxidized acceptor
Source tissue: blood
Variants: the simultaneous presence of C677T and A1298A genotypes provides a significant risk of developing coronary artery disease, while the A1298C genotype combined with C677C shows a significant trend towards a decrease in coroary artery disease occurrence
Names used: methylenetetrahydrofolate reductase; MTHFR

de Alvarenga, M.P.; Pavarino-Bertelli, E.C.; Abbud-Filho, M.; Ferreira-Baptista, M.A.; Haddad, R.; Eberlin, M.N.; Goloni-Bertollo, E.M. Combination of angiotensin-converting enzyme and methylenetetrahydrofolate reductase gene polymorphisms as determinant risk factors for chronic allograft dysfunction (2007), Transplant. Proc., 39, 78-80.
Organisms: Homo sapiens
Source tissue: blood
Variants: MTHFR gene polymorphisms C677T and A1298C in combination with angiotensin-converting enzyme insertion/deletion are risk factors for chronic allograft dysfunction
Names used: 5,10-methylenetetrahydrofolate reductase; MTHFR

Nieminen, T.; Knuuti, J.; Haemelahti, P.; Kaehoenen, M.; Laaksonen, R.; Janatuinen, T.; Vesalainen, R.; Nuutila, P.; Jokela, H.; Lehtimaeki, T. Coronary reactivity, homocysteine and methylenetetrahydrofolate reductase gene variation in young men during pravastatin therapy (2007), Vascul. Pharmacol., 47, 113-117.
Organisms: Homo sapiens
Source tissue: leukocyte
Variants: MTHFR gene polymorphism C677T is neither a determinant of baseline coronary flow indices nor does it modulate the effect of pravastatin on coronary reactivity
Names used: methylenetetrahydrofolate reductase; MTHFR

Mokarram, P.; Naghibalhossaini, F.; Saberi Firoozi, M.; Hosseini, S.V.; Izadpanah, A.; Salahi, H.; Malek-Hosseini, S.A.; Talei, A.; Mojallal, M. Methylenetetrahydrofolate reductase C677T genotype affects promoter methylation of tumor-specific genes in sporadic colorectal cancer through an interaction with folate/vitamin B(12) status (2008), World J. Gastroenterol., 14, 3662-3671.
Organisms: Homo sapiens
Source tissue: colorectal cancer cell
Variants: high concentrations of serum folate/vitamin B12 levels are associated with the risk of promoter methylation in tumor-specific genes, and this relationship is modified by MTHFR C677T genotypes in Iranian colorectal cancer patients
Names used: methylenetetrahydrofolate reductase; MTHFR

Kim, O.J.; Hong, S.P.; Ahn, J.Y.; Hong, S.H.; Hwang, T.S.; Kim, S.O.; Yoo, W.; Oh, D.; Kim, N.K. Influence of combined methionine synthase (MTR 2756A > G) and methylenetetrahydrofolate reductase (MTHFR 677C > T) polymorphisms to plasma homocysteine levels in Korean patients with ischemic stroke (2007), Yonsei Med. J., 48, 201-209.
Organisms: Homo sapiens
Substrates and products: 5,10-methylenetetrahydrofolate + reduced acceptor -> 5-methyltetrahydrofolate + oxidized acceptor
Source tissue: blood
Variants: MTHFR gene polymorphism C667T interacts with elevated total homocysteine levels leading to an increased risk of ischemic stroke
Names used: 5,10-methylenetetrahydrofolate reductase; MTHFR

Guerreiro, C.S.; Carmona, B.; Goncalves, S.; Carolino, E.; Fidalgo, P.; Brito, M.; Leitao, C.N.; Cravo, M. Risk of colorectal cancer associated with the C677T polymorphism in 5,10-methylenetetrahydrofolate reductase in Portuguese patients depends on the intake of methyl-donor nutrients (2008), Am. J. Clin. Nutr., 88, 1413-1418.
Organisms: Homo sapiens
Protein: patients with colorectal cancer
Variants: C677T (natural polymorphism. Homozygosity for the C677T variant presents a 3fold increased risk of colorectal cancer)
Application: medicine (homozygosity for the C677T natural polymorphism presents a 3fold increased risk of colorectal cancer. Low intake of methyl-donor nutrients is associated with an increased risk of colorectal cancer in homozygous participants for the C677T polymorphism); nutrition (homozygosity for the C677T natural polymorphism presents a 3fold increased risk of colorectal cancer. Low intake of methyl-donor nutrients is associated with an increased risk of colorectal cancer in homozygous participants for the C677T polymorphism)

Lee, M.N.; Takawira, D.; Nikolova, A.P.; Ballou, D.P.; Furtado, V.C.; Phung, N.L.; Still, B.R.; Thorstad, M.K.; Tanner, J.J.; Trimmer, E.E. Functional role for the conformationally mobile phenylalanine 223 in the reaction of methylenetetrahydrofolate reductase from Escherichia coli (2009), Biochemistry, 48, 7673-7685.
Organisms: Escherichia coli
Protein: metF (P0AEZ1)
Substrates and products: 5,10-methylenetetrahydrofolate + NADH -> 5-methyltetrahydrofolate + NAD+; NADH + menadione -> NAD+ + reduced menadione
Cofactors: NAD+; NADH
Inhibitors (-): 5,10-methylenetetrahydrofolate
Ki: 0.16 mM for 5,10-methylenetetrahydrofolate (mutant F223L, pH 7.2, 25°C); 0.32 mM for 5,10-methylenetetrahydrofolate (wild-type, pH 7.2, 25°C)
KM: 0.0005 mM for 5,10-methylenetetrahydrofolate (wild-type, pH 7.2, 25°C); 0.008 mM for 5,10-methylenetetrahydrofolate (mutant F223L, pH 7.2, 25°C); 0.02 mM for NADH (cosubstrate 5,10-methylenetetrahydrofolate, wild-type, pH 7.2, 25°C); 0.066 mM for NADH (cosubstrate menadione, wild-type, pH 7.2, 25°C); 0.093 mM for 5,10-methylenetetrahydrofolate (mutant F223A, pH 7.2, 25°C); 0.14 mM for NADH (cosubstrate 5,10-methylenetetrahydrofolate, mutant F223A, pH 7.2, 25°C); 0.236 mM for NADH (cosubstrate 5,10-methylenetetrahydrofolate, mutant F223L, pH 7.2, 25°C); 0.47 mM for NADH (cosubstrate menadione, mutant F223L, pH 7.2, 25°C); 0.585 mM for NADH (cosubstrate menadione, mutant F223A, pH 7.2, 25°C)
kcat: 10.4 s-1 for NADH (cosubstrate 5,10-methylenetetrahydrofolate, wild-type, pH 7.2, 25°C); 14 s-1 for NADH (cosubstrate 5,10-methylenetetrahydrofolate, mutant F223L, pH 7.2, 25°C); 21.9 s-1 for NADH (cosubstrate 5,10-methylenetetrahydrofolate, mutant F223A, pH 7.2, 25°C); 22 s-1 for NADH (cosubstrate menadione, mutant F223A, pH 7.2, 25°C); 31 s-1 for NADH (cosubstrate menadione, mutant F223L, pH 7.2, 25°C); 55 s-1 for NADH (cosubstrate menadione, wild-type, pH 7.2, 25°C)
Variants: F223A (mutation impairs both NADH and methylenetetrahydrofolate binding each 40fold and slows catalysis of both half-reactins less than 2fold); F223L (affinity for methylenetetrahydrofolate is unaffeacted. Mutant catalyzes the oxidative half-reaction 3fold faster than wild-type)
Crystal structure: ligand-free mutant F223L and mutant F223L/E28Q in complex with methylenetetrahydrofolate, to 1.65 and 1.7 A resolution, respectively. folate is bound in a catalytically competent conformation, and L223 undergoes a conformational change similar to that observed for F223 in the E28Q-methylenetetrahydrofolate structure

Pickell, L.; Li, D.; Brown, K.; Mikael, L.G.; Wang, X.L.; Wu, Q.; Luo, L.; Jerome-Majewska, L.; Rozen, R. Methylenetetrahydrofolate reductase deficiency and low dietary folate increase embryonic delay and placental abnormalities in mice (2009), Birth Defects Res. Part A Clin. Mol. Teratol., 85, 531-541.
Organisms: Mus musculus
Protein: mouse model of mild Mthfr deficiency
Application: medicine (maternal MTHFR and dietary folate deficiencies in Mthfr +/- mice result in increased developmental delays and smaller embryos. Folate-deficient mice also have increased embryonic losses and severe placental defects, including placental abruption and disturbed patterning of placental layers. Folate-deficient placentae have decreased ApoA-I expression, and there is a trend toward a negative correlation between ApoA-I expression with maternal homocysteine concentrations)

Szamosi, S.; Csiki, Z.; Szomjak, E.; Szolnoki, E.; Szoke, G.; Szekanecz, Z.; Szegedi, G.; Shoenfeld, Y.; Szucs, G. Plasma homocysteine levels, the prevalence of methylenetetrahydrofolate reductase gene C677T polymorphism and macrovascular disorders in systemic sclerosis: risk factors for accelerated macrovascular damage? (2009), Clin. Rev. Allergy Immunol., 36, 145-149.
Organisms: Homo sapiens
Protein: patients with systemic sclerosis
Variants: C677T (seventy-one percent of patients with macrovascular disorders have the MTHFR polymorphism)
Application: medicine (no significant differences in plasma homocysteine levels and MTHFR genotypes are found in patients with systemic sclerosis compared to controls or in systemic sclerosis patients with limited cutaneous compared to diffuse disease. Seventy-one percent of patients with macrovascular disorders have MTHFR polymorphism C677T. In addition, 45% of patients with hyperhomocysteinemia have pulmonary hypertension. The presence of MTHFR C677T mutation influences the incidence of macrovascular abnormalities in SSc patients)

Jakubowski, H.; Perla-Kajan, J.; Finnell, R.H.; Cabrera, R.M.; Wang, H.; Gupta, S.; Kruger, W.D.; Kraus, J.P.; Shih, D.M. Genetic or nutritional disorders in homocysteine or folate metabolism increase protein N-homocysteinylation in mice (2009), FASEB J., 23, 1721-1727.
Organisms: Homo sapiens
Variants: C1129T (natural polymorphism, results in deficiency for enzyme activity)
Application: medicine (plasma homocysteine levels are significantly elevated in patients lacking Mthfr activity or cystathione beta-synthase activity)

Gilfix, B.M. An unusual melting curve on a LightCycler due to a new mutation in methylenetetrahydrofolate reductase (2009), Genet. Test. Mol. Biomarkers, 13, 769-771.
Organisms: Homo sapiens
Variants: I225V (natural polymorphism. Mutation results in an unusual melting curve peak at 53.4°C instead of 51.6°C or 60.4°C in melting curve analysis after real-time polymerase chain reaction)
Application: analysis (natural polymorphism I225V results in an unusual melting curve peak at 53.4°C instead of 51.6°C or 60.4°C in melting curve analysis after real-time polymerase chain reaction. Potential ability of melting analysis to identify new sequence variants)

Lawrance, A.K.; Deng, L.; Rozen, R. Methylenetetrahydrofolate reductase deficiency and low dietary folate reduce tumorigenesis in Apc min/+ mice (2009), Gut, 58, 805-811.
Organisms: Mus musculus
Application: medicine (mice carrying a mutation in the adenomatous polyposis coli gene Apc, a model for intestinal polyposis, fed with high folate diets from weaning develop more adenomas than those fed the folic acid deficient diet or the control diet. Mthfr deficiency does not affect adenoma number. When the folic acid deficient diet and control diet are administered to dams prior to conception, throughout pregnancy and continued in offspring post-weaning, Apc -/+ offspring fed folic acid deficient diet develop fewer adenomas than those fed control diet. Mthfr+/- genotype of the mother or of the offspring also reduces adenoma numbers in the Apc -/+ offspring. Adenoma number is inversely correlated with plasma homocysteine, intestinal dUTP/dTTP ratios, and levels of intestinal apoptosis); nutrition (mice carrying a mutation in the adenomatous polyposis coli gene Apc, a model for intestinal polyposis, fed with high folate diets from weaning develop more adenomas than those fed the folic acid deficient diet or the control diet. Mthfr deficiency does not affect adenoma number. When the folic acid deficient diet and control diet are administered to dams prior to conception, throughout pregnancy and continued in offspring post-weaning, Apc -/+ offspring fed folic acid deficient diet develop fewer adenomas than those fed control diet. Mthfr+/- genotype of the mother or of the offspring also reduces adenoma numbers in the Apc -/+ offspring. Adenoma number is inversely correlated with plasma homocysteine, intestinal dUTP/dTTP ratios, and levels of intestinal apoptosis)

Yuan, R.Y.; Sheu, J.J.; Yu, J.M.; Hu, C.J.; Tseng, I.J.; Ho, C.S.; Yeh, C.Y.; Hung, Y.L.; Chiang, T.R. Methylenetetrahydrofolate reductase polymorphisms and plasma homocysteine in levodopa-treated and non-treated Parkinsons disease patients (2009), J. Neurol. Sci., 287, 64-68.
Organisms: Homo sapiens
Protein: patients with Parkinson's disease
Application: medicine (in Parkinson patients, plasma homocysteine elevation may be caused by levodopa administration, and further promoted by MTHFR C677T heterozygotes and homozygote C677T/C677T, but not by A1298C genotypes. The promoting elevation in 1298A homozygotes is attributed to combining the 677T allele. Neither C677T nor A1298C genotypes contribute to elevating plasma homocysteine in Parkinson patients without levodopa treatment)

Fisher, M.C.; Cronstein, B.N. Metaanalysis of methylenetetrahydrofolate reductase (MTHFR) polymorphisms affecting methotrexate toxicity (2009), J. Rheumatol., 36, 539-545.
Organisms: Homo sapiens
Protein: patients with rheumatoid arthritis
Variants: A1298C (natural polymorphism. Mutation is not associated with increased toxicity of methotrexate); C677T (natural polymorphism. Mutation is associated with increased toxicity of methotrexate)
Application: medicine (meta-analysis of Mthfr polymorphisms affecting methotrexate toxicity. Polymorphism C677T is associated with increased toxicity of methotrexate,while polymorphism A1298C is not)

Almawi, W.; Khan, A.; Al-Othman, S.; Bakhiet, M. Case-control study of methylenetetrahydrofolate reductase mutations and hyperhomocysteinemia and risk of stroke (2009), J. Stroke Cerebrovasc. Dis., 18, 407-408.
Organisms: Homo sapiens
Variants: A1298C (MTHFR C677T/C677T and A1298C/A1298C, but not factor V-Leiden, genotypes are associated with stroke. The C677T but not A1298C MTHFR mutation is associated with elevated homocysteine levels in patients and control subjects); C677T (MTHFR C677T/C677T and A1298C/A1298C, but not factor V-Leiden, genotypes are associated with stroke. The C677T but not A1298C MTHFR mutation is associated with elevated homocysteine levels in patients and control subjects)
Application: medicine (study on association of factor V-Leiden and methylenetetrahydrofolate reductase C677T and A1298C mutations with stroke. MTHFR C677T/C677T and A1298C/A1298C, but not factor V-Leiden, genotypes are associated with stroke. The C677T but not A1298C MTHFR mutation is associated with elevated homocysteine levels in patients and control subjects. In addition to hypertension, the significant predictors for stroke are MTHFR C677T and C677T/C677T and A1298C/A1298C genotypes, together with hyperhomocysteinemia, indicating a synergistic effect of MTHFR mutations with elevated homocysteine and other risk factors in pathogenesis of stroke)

Karas Kuzelicki, N.; Milek, M.; Jazbec, J.; Mlinaric-Rascan, I. 5,10-Methylenetetrahydrofolate reductase (MTHFR) low activity genotypes reduce the risk of relapse-related acute lymphoblastic leukemia (ALL) (2009), Leuk. Res., 33, 1344-1348.
Organisms: Homo sapiens
Protein: pediatric patients with acute lymphoblastic leukemia
Application: medicine (mutations in the MTHFR gene decrease the onset risk of acute lymphoblastic leukemia with relapse in the setting of no folate supplementation in pregnancy, but not of relapse-free acute lymphoblastic leukemia)

Chen, Z.; Liu, Y.; Zhang, D.; Liu, Z.; Wang, P.; Zhou, D.; Zhao, T.; Wang, T.; Xu, H.; Li, S.; Feng, G.; He, L.; Yu, L. C677T methylenetetrahydrofolate reductase gene polymorphisms in bipolar disorder: an association study in the Chinese population and a meta-analysis of genetic association studies (2009), Neurosci. Lett., 449, 48-51.
Organisms: Homo sapiens
Protein: patients with bipolar disorder
Variants: C677T (no significant association between Mthfr mutation C677T and bipolar disorder)
Application: medicine (No significant difference is found in either Mthfr allele frequencies or genotype distribution between patients with bipolar disorder and controls in an association study in the Chinese population. The meta-analysis result shows no significant association between Mthfr C677T and bipolar disorder)

McGuire, J.J.; Haile, W.H. Metabolism-blocked antifolates as potential anti-rheumatoid arthritis agents: 4-amino-4-deoxy-5,8,10-trideazapteroyl-D,L-4-methyleneglutamic acid (CH-1504) and its analogs (2009), Biochem. Pharmacol., 77, 1161-1172.
Organisms: Homo sapiens
Substrates and products: (6R,S)-5,10-methylenetetrahydrofolate + ? -> ? (assay at 25°C)
Inhibitors (-): N-(4-[[(2,4-diaminopteridin-6-yl)methyl](methyl)amino]benzoyl)-gamma-glutamyl-gamma-glutamyl-gamma-glutamyl-gamma-glutamylglutamic acid; N-(4-[[(2,4-diaminopteridin-6-yl)methyl](methyl)amino]benzoyl)-gamma-glutamyl-gamma-glutamylglutamic acid; N-(4-[[(2,4-diaminopteridin-6-yl)methyl](methyl)amino]benzoyl)glutamic acid; N-([5-[2-(2,4-diaminoquinazolin-6-yl)ethyl]-2,3-dihydrothiophen-2-yl]carbonyl)-4-methylideneglutamic acid; N-[4-[2-(2,4-diamino-7H-pyrrolo[2,3-d]pyrimidin-5-yl)ethyl]benzoyl]-4-methylideneglutamic acid; N-[4-[2-(2,4-diaminopyrido[3,2-d]pyrimidin-6-yl)ethyl]benzoyl]-4-methylideneglutamic acid; N-[4-[2-(2,4-diaminoquinazolin-6-yl)ethyl]-2-fluorobenzoyl]-4-methylideneglutamic acid; N-[4-[2-(2,4-diaminoquinazolin-6-yl)ethyl]benzoyl]-4-methylideneglutamic acid; N-[4-[2-(2-amino-4-methylquinazolin-6-yl)ethyl]benzoyl]-4-methylideneglutamic acid
IC50: for N-[4-[2-(2,4-diamino-7H-pyrrolo[2,3-d]pyrimidin-5-yl)ethyl]benzoyl]-4-methylideneglutamic acid (value above 0.048); for N-[4-[2-(2-amino-4-methylquinazolin-6-yl)ethyl]benzoyl]-4-methylideneglutamic acid (value above 0.05); 0.0007 mM for N-(4-[[(2,4-diaminopteridin-6-yl)methyl](methyl)amino]benzoyl)-gamma-glutamyl-gamma-glutamyl-gamma-glutamyl-gamma-glutamylglutamic acid; 0.0012 mM for N-[4-[2-(2,4-diaminoquinazolin-6-yl)ethyl]-2-fluorobenzoyl]-4-methylideneglutamic acid; 0.0016 mM for N-[4-[2-(2,4-diaminoquinazolin-6-yl)ethyl]benzoyl]-4-methylideneglutamic acid; 0.0018 mM for N-([5-[2-(2,4-diaminoquinazolin-6-yl)ethyl]-2,3-dihydrothiophen-2-yl]carbonyl)-4-methylideneglutamic acid; 0.0022 mM for N-(4-[[(2,4-diaminopteridin-6-yl)methyl](methyl)amino]benzoyl)-gamma-glutamyl-gamma-glutamylglutamic acid; 0.0035 mM for N-[4-[2-(2,4-diaminopyrido[3,2-d]pyrimidin-6-yl)ethyl]benzoyl]-4-methylideneglutamic acid; 0.033 mM for N-(4-[[(2,4-diaminopteridin-6-yl)methyl](methyl)amino]benzoyl)glutamic acid
Temperature optimum: 25 °C (assay at)
Names used: 5,10-methylenetetrahydrofolate reductase; MTHFR

Brosnan, J.T.; Wijekoon, E.P.; Warford-Woolgar, L.; Trottier, N.L.; Brosnan, M.E.; Brunton, J.A.; Bertolo, R.F. Creatine synthesis is a major metabolic process in neonatal piglets and has important implications for amino acid metabolism and methyl balance (2009), J. Nutr., 139, 1292-1297.
Organisms: Sus scrofa
Protein: 7 to 8-d-old piglets, milk from lactating sows
Specific activity: 0.0017 µmol/min/mg (muscle); 0.0045 µmol/min/mg (brain); 0.0048 µmol/min/mg (intestine); 0.0082 µmol/min/mg (kidney); 0.0089 µmol/min/mg (pancreas); 0.0106 µmol/min/mg (liver)
Source tissue: blood; blood plasma; brain; kidney; liver; milk; pancreas; skeletal muscle; small intestine; stomach
pH optimum: 7 (assay at)
Names used: methylenetetrahydrofolate reductase; MTHFR

Fernandez-Peralta, A.M.; Daimiel, L.; Nejda, N.; Iglesias, D.; Medina Arana, V.; Gonzalez-Aguilera, J.J. Association of polymorphisms MTHFR C677T and A1298C with risk of colorectal cancer, genetic and epigenetic characteristic of tumors, and response to chemotherapy (2010), Int. J. Colorectal Dis., 25, 141-151.
Organisms: Homo sapiens
Source tissue: colon
Variants: A1298C (natural polymorphism, not associated with colorectal cancer risk. Patients with 1298CC and AC genotypes exhibit worse survival than those with the wild-type genotype. Variant C allele of A1298C affects negatively the response to 5-fluorouracil-based chemotherapy); C677T (natural polymorphism, has protective effect on colorectal cancer, the TT genotype showing an odds ratios of 0.06 and the CT of 0.51. C677T genotypes do not affect patient survival. C677T allele carriers respond better to 5-fluorouracil-based chemotherapy than patients with the wild-type CC genotype)
Application: medicine (MTHFR variant allele C677T has a protective effect on colorectal cancer development, whereas the variant allele of the A1298C does not produce any effect on disease risk. Both MTHFR polymorphisms are relevant and independent factors of patient outcome after 5-fluorouracil-based treatment of colorectal cancer)